glucosylgalactose phosphorylase
KEGG ortholog K25764
EC: 2.4.1.388
